Pathway figure: ALKBH5 activated JAK2/STAT3 signaling pathway and mediated m6A demethylation on Stat3 mRNA, but not Jak2 mRNA, resulting in the phosphorylation and nuclear translocation of STAT3, which enhances the transcription of hypertrophic genes (e
Paper: The functional role of m6A demethylase ALKBH5 in cardiomyocyte hypertrophy. Chen Meng, et al. Cell Death Dis. 2024 Sep;15(9). PMC11410975, F0
Automatic matches of the figure's words to Homo sapiens gene names (unchecked): ALKBH5, JAK2, STAT3, NPPA, NPPB

Caption: ALKBH5 activated JAK2/STAT3 signaling pathway and mediated m6A demethylation on Stat3 mRNA, but not Jak2 mRNA, resulting in the phosphorylation and nuclear translocation of STAT3, which enhances the transcription of hypertrophic genes (e.g., Nppa) and ultimately leads to the emergence of cardiomyocytes hypertrophic growth
